HNRNPL: innate immunity interactions
Curated in InnateDB. Organism: Homo sapiens.

EEB physically associates with HNRNPL (physical association). anti bait coimmunoprecipitation, epithelial cell, prostate gland, PMID 24457600
RNF2 (RING1B) physically associates with HNRNPL (physical association). anti bait coimmunoprecipitation, epithelial cell, prostate gland, PMID 24457600